Text mining of the figure suggests these Homo sapiens genes: AKT1, AKT2, AKT3, PARP1, COL11A2, PARP2, PARP3, PARP4, PARP6, PARP8, PARP9, PARP10, PARP11, PARP12, PARP14, PARP15, PARP16, TNKS, TNKS2, TIPARP, MMP9, PLAU, PRAP1, GSK3A, GSK3B, MTOR, RPS6KB1, RPS6KB2, SREBF1

Caption: The combination treatment of PAN and DOX inhibits cell growth and induces apoptosis of CRC cells by targeting the Akt signaling pathway. LY294002 further inhibits Akt activity and its downstream functions after treatment with the combination of PAN and DOX. CRC, colorectal cancer; PAN, panobinostat; DOX, doxorubicin; p, phosphorylated; Gsk3β, glycogen synthase kinase 3β; mTOR, mammalian target of rapamycin; P70S6K, ribosomal protein S6 kinase beta-1; SREBP-1, sterol regulatory element-binding protein 1; MMP-9, matrix metalloproteinase-9; uPA, urokinase-type plasminogen activator; PARP, poly (ADP-ribose) polymerase
Paper: Enhancing doxorubicin’s anticancer impact in colorectal cancer by targeting the Akt/Gsk3β/mTOR-SREBP1 signaling axis with an HDAC inhibitor. Huaxin Zhao, et al. Korean J Physiol Pharmacol. 2025 May 1;29(3). PMC12012316, F7
Pathway figure: Schematic diagram
